LIPI, lipase, member I (Homo sapiens)

Lipid-related gene in the LIPID MAPS Proteome Database (LMP006703). Gene ID 149998. UniProt Q5D1Q2.

Synonyms: CT17; LPDL; PLA1C
Map Location: 21q11.2
Summary: The protein encoded by this gene is a phospholipase that hydrolyzes phosphatidic acid to produce lysophosphatidic acid. The encoded protein, which can be inhibited by sodium vanadate, may be found exclusively in sperm. Defects in this gene are a cause of susceptibility to familial hypertrigliceridemia. [provided by RefSeq, Jun 2010]
Similarity: Belongs to the AB hydrolase superfamily. Lipase family.
GO function: hydrolase activity (IEA)
GO process: lipid metabolic process (IEA)
GO component: extracellular region (IEA)
Domains: Alpha/Beta hydrolase fold; Lipase, N-terminal; Triacylglycerol lipase family